Reaction: an N1-ethyladenine in DNA (MNXM1134565) + 2-oxoglutarate (MNXM1368744) + O2 (MNXM735438) = CO2 (MNXM13) + succinate (MNXM25) + an adenine in DNA (MNXM726874) + acetaldehyde (MNXM75)
Mass and charge balanced.
Compounds:
- an N1-ethyladenine in DNA (MNXM1134565; metacycM:N1-ETHYLADENINE-IN-DNA), C12H15N5O9P2*2, charge -2, SMILES [*]OP(=O)([O-])OC[C@H]1O[C@@H](N2C=NC3=C2N=CN(CC)C3=N)C[C@@H]1OP(=O)([O-])O[*]
- 2-oxoglutarate (MNXM1368744; chebi:16810), C5H4O5, charge -2, SMILES O=C([O-])CCC(=O)C(=O)[O-]
- O2 (MNXM735438; chebi:15379), O2, charge 0, SMILES O=O
- CO2 (MNXM13; chebi:16526), CO2, charge 0, SMILES O=C=O
- succinate (MNXM25; chebi:30031), C4H4O4, charge -2, SMILES O=C([O-])CCC(=O)[O-]
- an adenine in DNA (MNXM726874; metacycM:DNA-Adenines), C10H11N5O9P2*2, charge -2, SMILES [*]OP(=O)([O-])OC[C@H]1O[C@@H](N2C=NC3=C(N)N=CN=C32)C[C@@H]1OP(=O)([O-])O[*]
- acetaldehyde (MNXM75; chebi:15343), C2H4O, charge 0, SMILES CC=O

The same reaction in each source database:
- MetaCyc: an N1-ethyladenine in DNA + 2-oxoglutarate + dioxygen => an adenine in DNA + acetaldehyde + succinate + CO2

Names: DNA oxidative demethylase
EC numbers: 1.14.11.33 (DNA oxidative demethylase)
Source identifiers: MetaCyc RXN0-986
MetaNetX MNXR123424
